Tetrahydrofolate interconversion in Rickettsia bellii (strain RML369-C)

Class: One-carbon metabolism

Member: Bifunctional protein FolD, gene folD (RBE_0983), UniProt Q1RHV0, EC 1.5.1.5, 3.5.4.9
  (6R)-5,10-methylene-5,6,7,8-tetrahydrofolate + NADP(+) = (6R)-5,10-methenyltetrahydrofolate + NADPH [RHEA:22812]
  (6R)-5,10-methenyltetrahydrofolate + H2O = (6R)-10-formyltetrahydrofolate + H(+) [RHEA:23700]
  Evidence for the pathway: by sequence model
Member: Probable serine hydroxymethyltransferase, gene glyA (RBE_1308), UniProt Q1RGX5, EC 2.1.2.1
  (6R)-5,10-methylene-5,6,7,8-tetrahydrofolate + glycine + H2O = (6S)-5,6,7,8-tetrahydrofolate + L-serine [RHEA:15481]
  Cofactors: pyridoxal 5'-phosphate
  Location: Cytoplasm
  Function: Catalyzes the reversible interconversion of serine and glycine with tetrahydrofolate (THF) serving as the one-carbon carrier. This reaction serves as the major source of one-carbon groups required for the biosynthesis of purines, thymidylate, methionine, and other important biomolecules.
  Evidence for the pathway: by sequence model
